PNRC1 (proline rich nuclear receptor coactivator 1)
Homo sapiens, CollecTRI2

Regulator class: candidate transcription cofactor
Content: signed links from curated resources and from text mining of abstracts (ExTRI2); counts in brackets are statements of an increase or a decrease

Repressed targets (1):
- MYC (MYC proto-oncogene, bHLH transcription factor): ExTRI2; PMID 12594853

Targets with no sign in the literature, given a positive sign by the database's default rules (1):
- HLA-B (major histocompatibility complex, class I, B): ExTRI2; PMID 7759130
